Organism: Mammalia
Source: CORUM 5.0

Subunits:
- ADRA1A
- Nos1

Complex: ADRA1A-Nos1 cpmplex